rdlC
Escherichia coli K-12 MG1655, sRNATarBase 3

Regulator gene: ncRNA

Repressed targets (1):
- ldrC, small toxic polypeptide LdrC: mRNA target
